Type: complex
Organism: Homo sapiens

Curated causal relations that act on it:
- EIF2B1 (Translation initiation factor eIF2B subunit alpha) up-regulates the activity of [this complex] as a guanine nucleotide exchange factor.
  Evidence (PMID 15054402; Homo sapiens): EIF2B converts the protein synthesis initiation factor 2 (eIF2) from an inactive GDP-bound form to an active eIF2-GTP complex owing to its guanine nucleotide exchange factor (GEF) activity.
- EIF2B2 (Translation initiation factor eIF2B subunit beta) up-regulates the activity of [this complex] as a guanine nucleotide exchange factor.
  Evidence (PMID 15054402; Homo sapiens): EIF2B converts the protein synthesis initiation factor 2 (eIF2) from an inactive GDP-bound form to an active eIF2-GTP complex owing to its guanine nucleotide exchange factor (GEF) activity.
- EIF2B3 (Translation initiation factor eIF2B subunit gamma) up-regulates the activity of [this complex] as a guanine nucleotide exchange factor.
  Evidence (PMID 15054402; Homo sapiens): EIF2B converts the protein synthesis initiation factor 2 (eIF2) from an inactive GDP-bound form to an active eIF2-GTP complex owing to its guanine nucleotide exchange factor (GEF) activity.
- EIF2B4 (Translation initiation factor eIF2B subunit delta) up-regulates the activity of [this complex] as a guanine nucleotide exchange factor.
  Evidence (PMID 15054402; Homo sapiens): EIF2B converts the protein synthesis initiation factor 2 (eIF2) from an inactive GDP-bound form to an active eIF2-GTP complex owing to its guanine nucleotide exchange factor (GEF) activity.
- EIF2B5 (Translation initiation factor eIF2B subunit epsilon) up-regulates the activity of [this complex] as a guanine nucleotide exchange factor.
  Evidence (PMID 15054402; Homo sapiens): EIF2B converts the protein synthesis initiation factor 2 (eIF2) from an inactive GDP-bound form to an active eIF2-GTP complex owing to its guanine nucleotide exchange factor (GEF) activity.
- EIF1AX (Eukaryotic translation initiation factor 1A, X-chromosomal) up-regulates the activity of [this complex] by relocalization.
  Evidence (PMID 12514125; Homo sapiens): Translation initiation factor 1A (eIF1A) is predicted to bind in the decoding site of the 40S ribosome and has been implicated in recruitment of the eIF2-GTP-Met-tRNA i Met ternary complex (TC) and ribosomal scanning.
- EIF1AY (Eukaryotic translation initiation factor 1A, Y-chromosomal) up-regulates the activity of [this complex] by relocalization.
  Evidence (PMID 12514125; Homo sapiens): Translation initiation factor 1A (eIF1A) is predicted to bind in the decoding site of the 40S ribosome and has been implicated in recruitment of the eIF2-GTP-Met-tRNA i Met ternary complex (TC) and ribosomal scanning.
- EIF3_complex (complex: EIF3F, EIF3D, EIF3H, EIF3G, EIF3J, EIF3B, EIF3E, EIF3I, EIF3A, EIF3M, EIF3C, EIF3K, EIF3L) up-regulates the activity of [this complex] by stabilization.
  Evidence (PMID 17581632; Homo sapiens): EIF3 plays many functions in initiation complex formation. It interacts with eIF1, eIF5, eIF4B and eIF4G, and the direct interaction between eIF3 and eIF4G may serve as a bridge between the 40S ribosomal subunit and eIF4F-bound mRNA (Hershey and Merrick, 2000). eIF3 stabilizes the binding of the eIF2-GTP-Met-tRNAiMet ternary complex to the 40S subunit
- EIF2S1 (Eukaryotic translation initiation factor 2 subunit 1) is a component of [this complex].
  Evidence (PMID 32955564; Homo sapiens): In eukaryotes, translation initiation generally occurs by a cap-dependent scanning mechanism, wherein the small (40S) subunit of the ribosome recruits methionyl initiator tRNA (Met-tRNAi) in a ternary complex (TC) with GTP-bound eukaryotic initiation factor 2 (eIF2), in a reaction stimulated by factors eIF1, eIF1A and eIF3.
- EIF2S2 (Eukaryotic translation initiation factor 2 subunit 2) is a component of [this complex].
  Evidence (PMID 32955564; Homo sapiens): In eukaryotes, translation initiation generally occurs by a cap-dependent scanning mechanism, wherein the small (40S) subunit of the ribosome recruits methionyl initiator tRNA (Met-tRNAi) in a ternary complex (TC) with GTP-bound eukaryotic initiation factor 2 (eIF2), in a reaction stimulated by factors eIF1, eIF1A and eIF3.
- EIF2S3 (Eukaryotic translation initiation factor 2 subunit 3) is a component of [this complex].
  Evidence (PMID 32955564; Homo sapiens): In eukaryotes, translation initiation generally occurs by a cap-dependent scanning mechanism, wherein the small (40S) subunit of the ribosome recruits methionyl initiator tRNA (Met-tRNAi) in a ternary complex (TC) with GTP-bound eukaryotic initiation factor 2 (eIF2), in a reaction stimulated by factors eIF1, eIF1A and eIF3.
- GTP (small molecule) is a component of [this complex].
  Evidence (PMID 32955564; Homo sapiens): In eukaryotes, translation initiation generally occurs by a cap-dependent scanning mechanism, wherein the small (40S) subunit of the ribosome recruits methionyl initiator tRNA (Met-tRNAi) in a ternary complex (TC) with GTP-bound eukaryotic initiation factor 2 (eIF2), in a reaction stimulated by factors eIF1, eIF1A and eIF3.
- Met-tRNA(Met) (chemical) is a component of [this complex].
  Evidence (PMID 32955564; Homo sapiens): In eukaryotes, translation initiation generally occurs by a cap-dependent scanning mechanism, wherein the small (40S) subunit of the ribosome recruits methionyl initiator tRNA (Met-tRNAi) in a ternary complex (TC) with GTP-bound eukaryotic initiation factor 2 (eIF2), in a reaction stimulated by factors eIF1, eIF1A and eIF3.

Regulated entity: Ternary_GTP_eIF2_tRNA_complex
Identifier: SIGNOR-C452
Members: GTP, Met-tRNA(Met), EIF2S1, EIF2S2, EIF2S3